Candidate Homo sapiens genes, from OCR of the figure and alias matching: BNIP1, ATG14, EGR1, ATG5, ATG12, MTOR, ATG7, ATG3, ATG13

Caption: Figure depicts the autophagy regulators in regard to lung injury. Various conditions like hypoxia, starvation, environmental stress and cigarette smoke leads to autophagy that in turn causes lung injury. Activation of Class I-PI3K/mTOR pathway takes place under hypoxic and starvation conditions. While environmental stress results in provoking Beclin 1/Vps34 pathway that induces the sequestration of the phagophore formation. Cigarette smoke induces ROS accumulation which in turn causes EGR-1 & E2F signalling to activate LC3-II along with SQTM1/p62 and ATG5/12 conjugation system. The ROS generated may also leads to apoptosis. The autophagosome fuses with lysosomes and forms autophagolysosome that causes pulmonary arterial hypertension and lung injury.
Paper: Autophagy markers as mediators of lung injury-implication for therapeutic intervention. Selvaraj Vishnupriya, et al. Life Sci. 2020 Nov 1;260:118308-118308. PMC7442051, F2
Pathway figure: Figure depicts the autophagy regulators in regard to lung injury
